marRAB
Escherichia coli K-12 MG1655, RegulonDB 14.5

Location: 1619120-1620207, forward strand
Promoter sequences: the transcription start is the capital letter

Genes in order:
1. marR (b1530): DNA-binding transcriptional repressor MarR
2. marA (b1531): DNA-binding transcriptional dual regulator MarA
3. marB (b1532): multiple antibiotic resistance protein MarB

Transcription units:
- marR, marA, marB, from promoter marRp (sigma70), start -27 from marR, sequence cgtggcatcggtcaattcattcatttgacttatacttgcctgggcaatattatcccctgcAactaattacttgccagggca; activated by CpxR-phosphorylated, CRP-cyclic-AMP, Rob, Fis, SoxS, MarA; repressed by Cra, AcrR, MarR. Strong evidence, PMID 8383113, 7768850, 32561799, 17426813, 22753060, 32529293, 27098660, 20211899.
